NPC1: pathway-derived functional interactions
Reactome functional interaction network. Organism: Homo sapiens.

- NPC1 is acted on by [expression control] CREB1, STAT3.
- NPC1 is functionally linked, without direction, to [shared input] NPC2.